MNXR133902: nitronate monooxygenase

Reaction: 2 nitrite + 2 hexanal = 2 Hexyl-1-nitronate + O2
Not balanced or not checked.
Compounds:
- nitrite (MNXM107; chebi:16301), NO2, charge -1, SMILES O=N[O-]
- hexanal (MNXM8718; chebi:88528), C6H12O, charge 0, SMILES CCCCCC=O
- Hexyl-1-nitronate (MNXM167907; sabiorkM:23741)
- O2 (MNXM735438; chebi:15379), O2, charge 0, SMILES O=O
EC numbers: 1.13.12.16 (nitronate monooxygenase)

The same reaction in each source database:
- SABIO-RK 9677: O2 + 2 Hexyl-1-nitronate = 2 Nitrite + 2 Hexanal
